MNXR195358: 3'(2'),5'-bisphosphate nucleotidase

Reaction: adenosine 2',5'-bisphosphate (MNXM40270) + H2O (WATER) = AMP (MNXM728294) + phosphate (MNXM9)
Mass and charge balanced.
Compounds:
- adenosine 2',5'-bisphosphate (MNXM40270; chebi:194156), C10H11N5O10P2, charge -4, SMILES NC1=NC=NC2=C1N=CN2[C@@H]1O[C@H](COP(=O)([O-])[O-])[C@@H](O)[C@H]1OP(=O)([O-])[O-]
- H2O (WATER; mnx:WATER), H2O, charge 0, SMILES [H]O[H]
- AMP (MNXM728294; chebi:456215), C10H12N5O7P, charge -2, SMILES NC1=NC=NC2=C1N=CN2[C@@H]1O[C@H](COP(=O)([O-])[O-])[C@@H](O)[C@H]1O
- phosphate (MNXM9; chebi:43474), HO4P, charge -2, SMILES [H]OP(=O)([O-])[O-]
EC numbers: 3.1.3.7 (3'(2'),5'-bisphosphate nucleotidase)

The same reaction in each source database:
- Rhea 77643: adenosine 2',5'-bisphosphate + H2O = AMP + phosphate
- SABIO-RK 16006: H2O + Adenosine 2',5'-bisphosphate = Phosphate + AMP
